MNXR149858: 5'-nucleotidase

Reaction: Nucleoside (MNXM730856) + phosphate (MNXM9) = 5'-Ribonucleotide (MNXM737922) + H2O (WATER)
Not balanced or not checked.
Compounds:
- Nucleoside (MNXM730856; sabiorkM:2160)
- phosphate (MNXM9; chebi:43474), HO4P, charge -2, SMILES [H]OP(=O)([O-])[O-]
- 5'-Ribonucleotide (MNXM737922; sabiorkM:2438)
- H2O (WATER; mnx:WATER), H2O, charge 0, SMILES [H]O[H]
EC numbers: 3.1.3.5 (5'-nucleotidase)

The same reaction in each source database:
- SABIO-RK 8902: H2O + 5'-Ribonucleotide = Phosphate + Nucleoside
